EC 3.4.22.38: cathepsin K (BRENDA) (part 12 of 16)
Reaction: Broad proteolytic activity. With small-molecule substrates and inhibitors, the major determinant of specificity is P2, which is preferably Leu, Met > Phe, and not Arg
Subunits in Homo sapiens: monomer (1 * 37000, procathepsin K, 1 * 27000, mature enzyme, SDS-PAGE) [Bossard 1996]; monomer (1 * 35300, procathepsin K, 1 * 23500, mature enzyme, calculation from amino acid sequence without sugar chains) [Inaoka 1995]; monomer (1 * 43000, precursor cathepsin O2, SDS-PAGE) [Brömme 1996b]; monomer (1 * 29000, mature cathepsin O2, SDS-PAGE) [Brömme 1996b]; x * 38000, SDS-PAGE [Hwang 2002]; monomer [Lecaille 2008]; x * 28000, mature CatK, SDS-PAGE [Yang 2008]; cathepsin K tertiary structure, overview [Zhao 2009]; the human sequence contains Asp and Tyr at S3 positions 61 and 67, and residues Met, Ala, Leu, Ala and Leu at S2 positions 68, 134, 160, 163, and 209, respectively, comparison with the rat enzyme [Tada 2008]; x * 29000, non-glycosylated form, SDS-PAGE [Wilder 2011]; x * 37000, glycoprotein, SDS-PAGE [Wilder 2011]; x * 29000, mature enzyme, SDS-PAGE [Roy 2012]; x * 37600, recombinant His-tagged enzyme, SDS-PAGE [Roy 2012]
Molecular weight in Homo sapiens: 27000 Da (1 * 37000, procathepsin K, 1 * 27000, mature enzyme, SDS-PAGE) [Bossard 1996]; 35000 Da (procathepsin K, mature enzyme produced by incubation at pH 4.0, 24 h, 4°C, gel filtration) [Bossard 1996]; 37000 Da (1 * 37000, procathepsin K, 1 * 27000, mature enzyme, SDS-PAGE) [Bossard 1996]; 23500 Da (1 * 35300, procathepsin K, 1 * 23500, mature enzyme, calculation from amino acid sequence without sugar chains) [Inaoka 1995]; 35300 Da (1 * 35300, procathepsin K, 1 * 23500, mature enzyme, calculation from amino acid sequence without sugar chains) [Inaoka 1995]; 23590 Da (electrospray mass spectrometry of Ala115-terminated enzyme) [McQueney 1997]; 23650 Da (electropspray mass spectrometry of Arg114-terminated enzyme) [McQueney 1997]; 35300 Da (procathepsin K, calculation from amino acid sequence, procathepsin K is autocatalytically activated at 4 C, pH 4, the activation is enhanced by 1% mature cathepsin K, cleavage of procathepsin K after Ala15) [McQueney 1997]; 36370 Da (procathepsin K, MALDI-Mass spectromety, procathepsin K is autocatalytically activated at 4 C, pH 4, the activation is enhanced by 1% mature cathepsin K, cleavage of procathepsin K after Ala15) [McQueney 1997]; 29000 Da (mature cathepsin O2, SDS-PAGE) [Brömme 1996b]; 43000 Da (precursor cathepsin O2, SDS-PAGE) [Brömme 1996b]; 23500 Da (cathepsin O2, identical with cathepsin K in sequence, calculation from amino acid sequence) [Brömme 1995]; 38000 Da (x * 38000, SDS-PAGE) [Hwang 2002]; 24000 Da [Lecaille 2008]; 28000 Da (x * 28000, mature CatK, SDS-PAGE) [Yang 2008]; 29000 Da (mature cathepsin K, SDS-PAGE) [Li 2010]; 37000 Da (pro-cathepsin K, SDS-PAGE) [Li 2010]; 29000 Da (x * 29000, non-glycosylated form, SDS-PAGE) [Wilder 2011]; 37000 Da (x * 37000, glycoprotein, SDS-PAGE) [Wilder 2011]; 29000 Da (x * 29000, mature enzyme, SDS-PAGE) [Roy 2012]; 37600 Da (x * 37600, recombinant His-tagged enzyme, SDS-PAGE) [Roy 2012]
pH optimum in Homo sapiens: 4-7 (substrate gelatin) [Kafienah 1996]; 6-6.5 [Brömme 1996b]; 5.5 (assay at) [Lecaille 2007, Palmer 2006, Adkison 2006, Barrett 2007, Yang 2008, Kim 2008a, Wilson 2009, Park 2009, Li 2009b, Petek 2019]; 6 [Lecaille 2008]; 3.8 (assay at) [Shinozuka 2006]; 7 [Dejica 2008]; 6.5 (assay at) [Ayesa 2009]; 5.5 [Kozloff 2009]; 7 (assay at) [Tada 2008]; 6.1 [Kometani 2010]; 5-5.5 [Roy 2012]
pH range in Homo sapiens: 4-8 (less than 50% of maximal activity above and below) [Brömme 1996b]; 5.5-7 (collagen II cleaving activity) [Dejica 2008]; 5.5-7.5 [Kometani 2010]
Temperature optimum in Homo sapiens: 28 °C (assay at) [Lecaille 2007, Wilson 2009]; 25 °C (assay at) [Dejica 2008, Petek 2019]; 37 °C (assay at) [Yang 2008, Kozloff 2009, Li 2009b]; 30 °C (assay at) [Kim 2008a]; 25-37 °C (assay at, substrate dependently) [Tada 2008]; 22 °C (assay at room temperature) [Park 2009]
pH stability in Homo sapiens: 7.2 (2 min, soluble bone fraction, inactivation at pH 7.2 and 50°C) [Wilson 2009]; 5.5-7.5 (91% residual activity at pH 5.5, 85% residual activity at pH 6.5, and 11% residual activity at pH 7.5 (at 37°C after 30 min)) [Kometani 2010]; 4 (cathepsin K activity disappears when incubated at pH 4.0 instead of 6.0) [Wilder 2011]
Thermal stability in Homo sapiens: 50 °C (2 min, soluble bone fraction, inactivation at pH 7.2 and 50°C) [Wilson 2009]
Stability in Homo sapiens: the activity of cathepsin K alone is relatively unstable in aqueous solution, having a half-life of approx. 7 min at pH 7.4 and 37°C. Increasing the ionic strength of the incubation mixture to 300 mM with NaCl decreases the half-life by 7fold. The presence of chondrotin sulfate and dermatan sulfate slightly reduces the stability of cathepsin K (half lives of 5.5 and 6.0 min respectively), whereas heparin has a strong stabilizing effect and increases the enzyme's half-life by more than 5fold (38 min) [Novinec 2010]
Crystal structure in Homo sapiens: crystal structure of enzyme-inhibitor complex, inhibitor: N-[1S-(2-phenylethyl)-3-phenylsulfonylallyl]-4-methyl-2R-piperazinyl carbonylaminovaleramide, i.e. APC3328 [McGrath 1997]; inhibitor: trans-epoxysuccinyl-L-leucylamido- (4-guanidino)butane, i.e. E-64 [Zhao 1997]; complexed with synthetic inhibitors [Thomson 1997]; hanging drop vapour diffusion method [McGrath 2003]; the overall organization of the catalytic site, which consists of two domains folds together to give a V-shaped active site cleft configuration. The central helix is the most prominent feature of the left domain, whereas the right domain is mostly dominated by beta-barrel motifs (5-6 strands). The active site lies at the interface between the two domains [Lecaille 2008]; purified and activated, recombinant cathepsin K in complex with chondroitin sulfate in presence or absence of inhibitor E64, which prevents autocatalytic cleavage of cathepsin K, 25 mg/ml enzyme-inhibitor complex of ratio 1:1 in 50 mM sodium acetate buffer, pH 5.5, hanging drop vapor diffusion method, mixing with an equal volume of reservoir solution containing 30% v/v 2-methyl-2,4-pentanediol, 0.1 M sodium acetate buffer, pH 4.5, and 20 mM calcium chloride, macroseeding, X-ray diffraction structure determination and analysis at 1.8 A resolution [Li 2008]; mutant K9E/I171E/Q172S/N190M/K191G/L195K (E-64 inhibited) in complex with the 17000 Da fraction of chondroitin 4-sulfate, hanging drop vapor diffusion method, using 30% (v/v) 2-methyl-2,4-pentanediol, 0.1 M sodium acetate buffer, pH 4.5, and 20 mM CaCl2 [Cherney 2011]; in complex with NSC13345, sitting drop vapor diffusion method, using 0.2 M ammonium sulfate, pH 5.5, 30% (w/v) PEG-8000 [Novinec 2014a]
Cloning in Homo sapiens: expression in baculovirus-infected SF21 cells [Bossard 1996]; expression in Pichia pastoris [Robichaud 2003, Billington 2000]; expression of the propeptide in Escherichia coli as gluthatione S-transferase fusion protein [Guay 2000]; expression of the propeptide in Escherichia coli [Billington 2000]; expression in Escherichia coli inclusion bodies [Hwang 2002]; expressed in Pichia pastoris [Lecaille 2007, Sharma 2015]; expression of procathepsin K in Pichia pastoris [Dejica 2008]; genotyping [Zhao 2009]; expressed in baculovirus [Ayesa 2009]; CTSK expression analysis in healthy, benign tumor and malign tumor breast tissues, overview [Kleer 2008]; cloning from a bone cDNA library, expression in Tn cells [Tada 2008]; gene CTSK, DNA and amino acid sequence determination and analysis of wild-type genes and a pycnodysostosis patient mutation, sequence comparison [Li 2009a]; expression as the proenzyme in Pichia pastoris [Li 2008]; expression in Spodoptera frugiperda Sf21 cells driven by a polyhedrin promotor [Park 2009]; expressed in Escherichia coli [Fuller 2010, Novinec 2014a]; mutant enzymes are expressed in Pichia pastoris [Cherney 2011]; expressed in Escherichia coli BL21(DE3) cells as inclusion body [Roy 2012]
Purification in Homo sapiens: recombinant procathepsin K, expressed in baculovirus infected SF21 cells, processed to cathepsin K [Bossard 1996]; cathepsin O2 precursor, which can be processed to mature enzyme at 4 C [Brömme 1996b]; recombinant procathepsin K from Pichia pastoris, processed to the mature form and purified [Dejica 2008]; Superdex 75 gel filtration [Novinec 2014a]; Ni-NTA agarose column chromatography and Sephacryl S-100 gel filtration [Roy 2012]
Renaturation in Homo sapiens: using 50 mM Tris-HCl pH 8.0, 500 mM NaCl, 0.5 M urea, 0.7 M arginine, 5 mM EDTA, 1% CHAPS, 15% (v/v) glycerol, 10 mM GSH and 1 mM GSSG [Roy 2012]
Application in Homo sapiens: medicine (cathepsin K immunodetection may be a valuable adjunct in the correct classification of pulmonary adenocarcinomas, especially in small sclerosing bronchioloalveolar carcinomas, especially in small sclerosing bronchioloalveolar carcinomas and mixed adenocarcinoma subtypes with minimal infiltrative growth) [Rapa 2006]; medicine (cathepsin K is an attractive target for the development of therapies to treat osteoporosis) [Troen 2004]; medicine (the serum level of cathepsin K could serve as a marker for fracture preduction and bone mineral density. The correlation between cathepsin K concentration in subjects without fractures and in those with multiple nontraumatic fractures are statistically significant. The cathepsin K levels of controls and patients with osteoporosis are significantly different) [Holzer 2005]; medicine (cathepsin K is shown to play an essential role in rheumatoid arthritis, osteoarthritis, atherosclerosis, lung inflammation, amyloidosis, gaucher disease and obesity) [Lecaille 2008]; medicine (one genetic disorder is traced to cathepsin K: peridontopathia. Osteoblasts from these patients accumulate undigested collagen fibrils. Nonsense, missense and stop codon mutations have been shown in patients) [Lecaille 2008]; diagnostics (to assess better the biology of CatK activity in vivo, a novel near-infrared fluorescence (NIRF) probe for imaging of CatK is developed) [Jaffer 2007]; medicine (it is suggested that cathepsin K plays an important role in the homeostasis of the dermal extracellular matrix and the dynamic equilibrium between matrix synthesis and proteolytic degradation, by counteracting deposition of matrix proteins during scar formation with its matrix-degrading activity) [Ruenger 2007]; medicine (catK plays an important role in melanoma invasion and metastasis by mediating intracellular degradation of matrix proteins after phagocytosis. Clinical use of catK inhibitors may be promising for the treatment of melanoma) [Quintanilla-Dieck 2008]; pharmacology (cathepsin K is a therapeutic target for bone diseases) [Zhao 2009]; drug development (cathepsin K inhibitors are regarded as a potential therapy for the treatment of bone loss, such as osteoporosis) [Teno 2008a]; drug development (Cat S is an attractive therapeutic target and selective Cat S inhibitors may also modulate a number of other diseases such as rheumatoid arthritis, multiple sclerosis, myasthenia gravis, asthma, atherosclerosis and neuropathic pain) [Irie 2008b]
Application in Homo sapiens: drug development (cathepsin K is seen as an attractive target for intervention in the treatment of both osteoporosis and osteoarthritis) [Morley 2009]; drug development (Cat K inhibitors might be useful for the treatment of osteoporosis) [Boyd 2009]; drug development (the enzyme is a drug target in the treatment of osteoporosis) [Ravikumar 2008]; medicine (inhibition of CTSK activity may decrease the risk of breast tumor progression) [Kleer 2008]; drug development (development of cathepsin K inhibitors as an approach for bone diseases with enhanced bone resorption) [Teno 2008b]; medicine (introduction of the enzyme, influencing the bone resorption, into bones might be helpful to stimulate and/or induce bone formation mechanisms, overview) [Aydin 2009]; medicine (cathepsin K is a marker of osteoclastic activity in periodontal disease) [Garg 2009]; medicine (cathepsin K is a target for the pharmacological treatment of osteoporosis) [Desmarais 2009]; medicine (determination of cathepsin K and Cystatin C concentrations has no clinical significance in the prognosis of the survival time in lung cancer) [Naumnik 2009]; medicine (cathepsin K is associated with skeletal and cardiovascular disorders, cathepsin K is a pharmaceutical industry target for treatment of osteoporosis) [Podgorski 2009]; medicine (because excessive bone remodeling is a key element in the pathogenesis of postmenopausal osteoporosis and other skeletal disorders, cathepsin K is a potential target for therapeutic intervention) [Lewiecki 2009]; medicine (CTSK inhibitors are a potential novel therapeutic option to decrease squamous cell carcinoma progression) [Yan 2011]; medicine (serum cathepsin K is a marker of bone metabolism in postmenopausal women treated with alendronate) [Munoz-Torres 2009]; medicine (human cathepsinK is a major drug target for the treatment of osteoporosis) [Sharma 2015]; medicine (cathepsin K is a drug target for skeletal disorders) [Law 2019]; medicine (activation of cathepsin K may be a promising strategy to prevent homing of therapy-resistant glioma stem-like cells (GSLCs) in niches and thus render these cells sensitive to chemotherapy and radiation) [Hira 2017]
Names used in Homo sapiens: Human osteoclast cathepsin K [Bossard 1996]; catK [Buehling 2004, Jaffer 2007, Quintanilla-Dieck 2008, Yang 2008, Kozloff 2009, Wilson 2009, Rankovic 2010a, Rankovic 2010b, Fuller 2010, Stoch 2009, Pan 2010, Quintanilla-Dieck 2009, Broemme 2009, Codriansky 2009, Cherney 2011, Sharma 2015, Law 2019, Hira 2017]; CTSK [Xiao 2006, Kleer 2008, Garg 2009, Yan 2011, Khan 2010, Roy 2012, Christensen 2015]; Cat K [van den Brule 2005, Irie 2008a, Irie 2008b, Gauthier 2008, Boyd 2009, Ravikumar 2008, Irie 2008c, Desmarais 2009, Isabel 2010, Li 2009b, Black 2010]; cathepsin K [Lecaille 2007, Lecaille 2008, Jaffer 2007, Ruenger 2007, Quintanilla-Dieck 2008, Shinozuka 2006, Palmer 2006, Setti 2006, Adkison 2006, Barrett 2007, Robichaud 2007, Leger 2007, Altmann 2007, Irie 2008a, Irie 2008b, Boyd 2009, Ayesa 2009, Irie 2008c, Li 2009b]; cysteine protease of the papain family [Dejica 2008]; cathepsin K is a member of the papain family of cysteine proteases [Zhao 2009]; cathepsin-K [Barascuk 2010]; cathepsin O (initial name) [Broemme 2009]; Cathepsin O2 (initial name) [Broemme 2009]; cath K [Naumnik 2009]; Cat-K [Chappard 2009, Bitu 2013]

References:
[Bossard 1996] Bossard, M.J.; Tomaszek, T.A.; Thompson, S.K.; Amegadzie, B.Y.; Hanning, C.R.; Jones, C.J.; Kurdyla, J.T.; McNulty, D.E.; Drake, F.H.; Gowen, M.; Levy, M.A. Proteolytic activity of human osteoclast cathepsin K. Expression, purification, activation and substrate identification (1996), J. Biol. Chem., 271, 12517-12524.
[Inaoka 1995] Inaoka, T.; Bilbe, G.; Ishibashi, O.; Tezuka, K.; Kumegawa, M.; Kokubo, T. Molecular cloning of human cDNA for cathepsin K: novel cysteine proteinase predominantly expressed in bone (1995), Biochem. Biophys. Res. Commun., 206, 89-96.
[McGrath 1997] McGrath, M.E.; Klaus, J.L.; Barnes, M.G.; Brömme, D. Crystal structure of human cathepsin K complexed with a potent inhibitor (1997), Nature Struct. Biol., 4, 105-109.
[Zhao 1997] Zhao, B.; Janson, C.A.; Amegadzie, B.Y.; D'Alessio, K.; Griffin, C.; Hanning, C.R.; Jones, C.; Kurdyla, J.; McQueney, M.; Qiu, X.; Smith, W.W.; Abdel-Meguid, S.S. Crystal structure of human osteoclast cathepsin K complexed with E-64 (1997), Nature Struct. Biol., 4, 109-111.
[Kafienah 1996] Kafienah, W.; Brömme, D.; Buttle, D.J.; Croucher, L.J.; Hollander, A.P. Human cathepsin K cleaves native type I and II collagens at the N-terminal end of the triple helix (1996), Biochem. J., 331, 727-732.
[McQueney 1997] McQueney, M.S.; Amegadzie, B.Y.; D'Alessio, K.; Hanning, C.R.; McLaughlin, M.M.; McNulty, D.; Carr, S.A.; Ijames, C.; Kurdyla, J.; Jones, C.S. Autocatalytic activation of human cathepsin K (1997), J. Biol. Chem., 272, 13955-13960.
[Brömme 1996b] Brömme, D.; Okamoto, K.; Wang, B.B.; Biroc, S. Human cathepsin O2, a matrix protein-degrading cysteine protease expressed in osteoclasts (1996), J. Biol. Chem., 271, 2126-2132.
[Thomson 1997] Thomson, S.K.; Halbert, S.M.; Bossard, M.J.; Tomaszek, T.A.; Levy, M.A.; Zhao, B.; Smith, W.W.; Abdel- Meguid, S.S.; Janson, C.A.; D'Alessio, K.J.; McQueney, M.S.; Amegadzie, B.Y.; Hanning, C.R.; DesJarlais, R.L.; Briand, J.; Sakkar, S.K.; Huddleston, M.J.; Ijames, C.F.; Carr, S.A; Garnes, K.T.; Shu, A.; Heys, J.R.; Bradbeer, J.; Zembryki, D.; Lee-Rykyczewski, L.; James, I.E.; Lark, M.W.; Drake, F.H.; Gowen, M.; Gleason, J.G.; Veber, D.F. Design of potent and selective human cathepsin K inhibitors that span the active site (1997), Proc. Natl. Acad. Sci. USA, 94, 1429-1454.
[Brömme 1995] Brömme, D.; Okamoto, K. Human cathepsin O2, a novel cystein protease highly expressed in osteoclastomas and ovary. Molecular cloning, sequencing and tissue distribution (1995), Biol. Chem. Hoppe-Seyler, 376, 379-384.
[Robichaud 2003] Robichaud, J.; Oballa, R.; Prasit, P.; Falgueyret, J.P.; Percival, M.D.; Wesolowski, G.; Rodan, S.B.; Kimmel, D.; Johnson, C.; Bryant, C.; Venkatraman, S.; Setti, E.; Mendonca, R.; Palmer, J.T. A novel class of nonpeptidic biaryl inhibitors of human cathepsin K (2003), J. Med. Chem., 46, 3709-3727.
[Guay 2000] Guay, J.; Falgueyret, J.P.; Ducret, A.; Percival, M.D.; Mancini, J.A. Potency and selectivity of inhibition of cathepsin K, L and S by their respective propeptides (2000), Eur. J. Biochem., 267, 6311-6318.
[Billington 2000] Billington, C.J.; Mason, P.; Magny, M.C.; Mort, J.S. The slow-binding inhibition of cathepsin K by its propeptide (2000), Biochem. Biophys. Res. Commun., 276, 924-929.
[McGrath 2003] McGrath, M.E.; Sprengeler, P.A.; Hill, C.M.; Martichonok, V.; Cheung, H.; Somoza, J.R.; Palmer, J.T.; Janc, J.W. Peptide ketobenzoxazole inhibitors bound to cathepsin K (2003), Biochemistry, 42, 15018-15028.
[Hwang 2002] Hwang, H.S.; Chung, H.S. Preparation of active recombinant cathepsin K expressed in bacteria as inclusion body (2002), Protein Expr. Purif., 25, 541-546.
[Rapa 2006] Rapa, I.; Volante, M.; Cappia, S.; Rosas, R.; Scagliotti, G.V.; Papotti, M. Cathepsin K is selectively expressed in the stroma of lung adenocarcinoma but not in bronchioloalveolar carcinoma. A useful marker of invasive growth (2006), Am. J. Clin. Pathol., 125, 847-854.
[Buehling 2004] Buehling, F.; Roecken, C.; Brasch, F.; Hartig, R.; Yasuda, Y.; Saftig, P.; Broemme, D.; Welte, T. Pivotal role of cathepsin K in lung fibrosis (2004), Am. J. Pathol., 164, 2203-2216.
[Troen 2004] Troen, B.R. The role of cathepsin K in normal bone resorption (2004), Drug News Perspect., 17, 19-28.
[Xiao 2006] Xiao, Y.; Junfeng, H.; Tianhong, L.; Lu, W.; Shulin, C.; Yu, Z.; Xiaohua, L.; Weixia, J.; Sheng, Z.; Yanyun, G.; Guo, L.; Min, L. Cathepsin K in adipocyte differentiation and its potential role of the pathogenesis of obesity (2006), J. Clin. Endocrinol. Metab., 91, 4520-4527.
[Holzer 2005] Holzer, G.; Noske, H.; Lang, T.; Holzer, L.; Willinger, U. Soluble cathepsin K: a novel marker for the prediction of nontraumatic fractures? (2005), J. Lab. Clin. Med., 146, 13-17.
[van den Brule 2005] van den Brule, S.; Misson, P.; Buehling, F.; Lison, D.; Huaux, F. Overexpression of cathepsin K during silica-induced lung fibrosis and control by TGF-beta (2005), Respir. Res., 6, 84.
[Lecaille 2007] Lecaille, F.; Vandier, C.; Godat, E.; Herve-Grepinet, V.; Broemme, D.; Lalmanach, G. Modulation of hypotensive effects of kinins by cathepsin K (2007), Arch. Biochem. Biophys., 459, 129-136.
[Lecaille 2008] Lecaille, F.; Broemme, D.; Lalmanach, G. Biochemical properties and regulation of cathepsin K activity (2008), Biochimie, 90, 208-226.
[Jaffer 2007] Jaffer, F.A.; Kim, D.E.; Quinti, L.; Tung, C.H.; Aikawa, E.; Pande, A.N.; Kohler, R.H.; Shi, G.P.; Libby, P.; Weissleder, R. Optical visualization of cathepsin K activity in atherosclerosis with a novel, protease-activatable fluorescence sensor (2007), Circulation, 115, 2292-2298.
[Ruenger 2007] Ruenger, T.M.; Quintanilla-Dieck, M.J.; Bhawan, J. Role of cathepsin K in the turnover of the dermal extracellular matrix during scar formation (2007), J. Invest. Dermatol., 127, 293-297.
[Quintanilla-Dieck 2008] Quintanilla-Dieck, M.J.; Codriansky, K.; Keady, M.; Bhawan, J.; Ruenger, T.M. Cathepsin K in Melanoma Invasion (2008), J. Invest. Dermatol., 128, 2281-2288.
[Shinozuka 2006] Shinozuka, T.; Shimada, K.; Matsui, S.; Yamane, T.; Ama, M.; Fukuda, T.; Taki, M.; Naito, S. 4-Aminophenoxyacetic acids as a novel class of reversible cathepsin K inhibitors (2006), Bioorg. Med. Chem. Lett., 16, 1502-1505.
[Palmer 2006] Palmer, J.T.; Hirschbein, B.L.; Cheung, H.; McCarter, J.; Janc, J.W.; Yu, Z.W.; Wesolowski, G. Keto-1,3,4-oxadiazoles as cathepsin K inhibitors (2006), Bioorg. Med. Chem. Lett., 16, 2909-2914.
[Setti 2006] Setti, E.L.; Venkatraman, S.; Palmer, J.T.; Xie, X.; Cheung, H.; Yu, W.; Wesolowski, G.; Robichaud, J. Design and synthesis of tetracyclic nonpeptidic biaryl nitrile inhibitors of cathepsin K (2006), Bioorg. Med. Chem. Lett., 16, 4296-4299.
[Adkison 2006] Adkison, K.K.; Barrett, D.G.; Deaton, D.N.; Gampe, R.T.; Hassell, A.M.; Long, S.T.; McFadyen, R.B.; Miller, A.B.; Miller, L.R.; Payne, J.A.; Shewchuk, L.M.; Wells-Knecht, K.J.; Willard, D.H.; Wright, L.L. Semicarbazone-based inhibitors of cathepsin K, are they prodrugs for aldehyde inhibitors? (2006), Bioorg. Med. Chem. Lett., 16, 978-983.
[Barrett 2007] Barrett, D.G.; Catalano, J.G.; Deaton, D.N.; Long, S.T.; McFadyen, R.B.; Miller, A.B.; Miller, L.R.; Samano, V.; Tavares, F.X.; Wells-Knecht, K.J.; Wright, L.L.; Zhou, H.Q. Acyclic, orally bioavailable ketone-based cathepsin K inhibitors (2007), Bioorg. Med. Chem. Lett., 17, 22-27.
[Robichaud 2007] Robichaud, J.; Bayly, C.I.; Black, W.C.; Desmarais, S.; Leger, S.; Masse, F.; McKay, D.J.; Oballa, R.M.; Paquet, J.; Percival, M.D.; Truchon, J.F.; Wesolowski, G.; Crane, S.N. Beta-substituted cyclohexanecarboxamide cathepsin K inhibitors: modification of the 1,2-disubstituted aromatic core (2007), Bioorg. Med. Chem. Lett., 17, 3146-3151.
[Leger 2007] Leger, S.; Bayly, C.I.; Black, W.C.; Desmarais, S.; Falgueyret, J.P.; Masse, F.; Percival, M.D.; Truchon, J.F. Primary amides as selective inhibitors of cathepsin K (2007), Bioorg. Med. Chem. Lett., 17, 4328-4332.
[Altmann 2007] Altmann, E.; Aichholz, R.; Betschart, C.; Buhl, T.; Green, J.; Irie, O.; Teno, N.; Lattmann, R.; Tintelnot-Blomley, M.; Missbach, M. 2-Cyano-pyrimidines: a new chemotype for inhibitors of the cysteine protease cathepsin K (2007), J. Med. Chem., 50, 591-594.
[Dejica 2008] Dejica, V.M.; Mort, J.S.; Laverty, S.; Percival, M.D.; Antoniou, J.; Zukor, D.J.; Poole, A.R. Cleavage of type II collagen by cathepsin K in human osteoarthritic cartilage (2008), Am. J. Pathol., 173, 161-169.
[Yang 2008] Yang, M.; Sun, J.; Zhang, T.; Liu, J.; Zhang, J.; Shi, M.A.; Darakhshan, F.; Guerre-Millo, M.; Clement, K.; Gelb, B.D.; Dolgnov, G.; Shi, G.P. Deficiency and inhibition of cathepsin K reduce body weight gain and increase glucose metabolism in mice (2008), Arterioscler. Thromb. Vasc. Biol., 28, 2202-2208.
[Zhao 2009] Zhao, Q.; Jia, Y.; Xiao, Y. Cathepsin K: a therapeutic target for bone diseases (2009), Biochem. Biophys. Res. Commun., 380, 721-723.
[Teno 2008a] Teno, N.; Irie, O.; Miyake, T.; Gohda, K.; Horiuchi, M.; Tada, S.; Nonomura, K.; Kometani, M.; Iwasaki, G.; Betschart, C. New chemotypes for cathepsin K inhibitors (2008), Bioorg. Med. Chem. Lett., 18, 2599-2603.
[Irie 2008a] Irie, O.; Ehara, T.; Iwasaki, A.; Yokokawa, F.; Sakaki, J.; Hirao, H.; Kanazawa, T.; Teno, N.; Horiuchi, M.; Umemura, I.; Gunji, H.; Masuya, K.; Hitomi, Y.; Iwasaki, G.; Nonomura, K.; Tanabe, K.; Fukaya, H.; Kosaka, T.; Snell, C.R.; Hallett, A. Discovery of selective and nonpeptidic cathepsin S inhibitors (2008), Bioorg. Med. Chem. Lett., 18, 3959-3962.
[Kim 2008a] Kim, S.H.; Jhon, D.J.; Song, J.H.; No, J.S.; Kang, N.S. Effect of novel N-cyano-tetrahydro-pyridazine compounds, a class of cathepsin K inhibitors, on the bone resorptive activity of mature osteoclasts (2008), Bioorg. Med. Chem. Lett., 18, 3988-3991.
[Irie 2008b] Irie, O.; Yokokawa, F.; Ehara, T.; Iwasaki, A.; Iwaki, Y.; Hitomi, Y.; Konishi, K.; Kishida, M.; Toyao, A.; Masuya, K.; Gunji, H.; Sakaki, J.; Iwasaki, G.; Hirao, H.; Kanazawa, T.; Tanabe, K.; Kosaka, T.; Hart, T.W.; Hallett, A. 4-Amino-2-cyanopyrimidines: novel scaffold for nonpeptidic cathepsin S inhibitors (2008), Bioorg. Med. Chem. Lett., 18, 4642-4646.
[Gauthier 2008] Gauthier, J.Y.; Chauret, N.; Cromlish, W.; Desmarais, S.; Duong, l.e..T.; Falgueyret, J.P.; Kimmel, D.B.; Lamontagne, S.; Leger, S.; LeRiche, T.; Li, C.S.; Masse, F.; McKay, D.J.; Nicoll-Griffith, D.A.; Oballa, R.M.; Palmer, J.T.; Percival, M.D.; Riendeau, D.; Robichaud, J.; Rodan, G.A.; Rodan, S.B.; Seto, C. The discovery of odanacatib (MK-0822), a selective inhibitor of cathepsin K (2008), Bioorg. Med. Chem. Lett., 18, 923-928.
[Morley 2009] Morley, A.D.; Kenny, P.W.; Burton, B.; Heald, R.A.; Macfaul, P.A.; Mullett, J.; Page, K.; Porres, S.S.; Ribeiro, L.R.; Smith, P.; Ward, S.; Wilkinson, T.J. 5-Aminopyrimidin-2-ylnitriles as cathepsin K inhibitors (2009), Bioorg. Med. Chem. Lett., 19, 1658-1661.
[Boyd 2009] Boyd, M.J.; Crane, S.N.; Robichaud, J.; Scheigetz, J.; Black, W.C.; Chauret, N.; Wang, Q.; Masse, F.; Oballa, R.M. Investigation of ketone warheads as alternatives to the nitrile for preparation of potent and selective cathepsin K inhibitors (2009), Bioorg. Med. Chem. Lett., 19, 675-679.
[Ayesa 2009] Ayesa, S.; Lindquist, C.; Agback, T.; Benkestock, K.; Classon, B.; Henderson, I.; Hewitt, E.; Jansson, K.; Kallin, A.; Sheppard, D.; Samuelsson, B. Solid-phase parallel synthesis and SAR of 4-amidofuran-3-one inhibitors of cathepsin S: effect of sulfonamides P3 substituents on potency and selectivity (2009), Bioorg. Med. Chem., 17, 1307-1324.
[Kozloff 2009] Kozloff, K.M.; Quinti, L.; Patntirapong, S.; Hauschka, P.V.; Tung, C.H.; Weissleder, R.; Mahmood, U. Non-invasive optical detection of cathepsin K-mediated fluorescence reveals osteoclast activity in vitro and in vivo (2009), Bone, 44, 190-198.
[Ravikumar 2008] Ravikumar, M.; Pavan, S.; Bairy, S.; Pramod, A.B.; Sumakanth, M.; Kishore, M.; Sumithra, T. Virtual screening of cathepsin K inhibitors using docking and pharmacophore models (2008), Chem. Biol. Drug Des., 72, 79-90.
[Kleer 2008] Kleer, C.G.; Bloushtain-Qimron, N.; Chen, Y.H.; Carrasco, D.; Hu, M.; Yao, J.; Kraeft, S.K.; Collins, L.C.; Sabel, M.S.; Argani, P.; Gelman, R.; Schnitt, S.J.; Krop, I.E.; Polyak, K. Epithelial and stromal cathepsin K and CXCL14 expression in breast tumor progression (2008), Clin. Cancer Res., 14, 5357-5367.
[Tada 2008] Tada, S.; Tsutsumi, K.; Ishihara, H.; Suzuki, K.; Gohda, K.; Teno, N. Species differences between human and rat in the substrate specificity of cathepsin K (2008), J. Biochem., 144, 499-506.
[Wilson 2009] Wilson, S.R.; Peters, C.; Saftig, P.; Broemme, D. Cathepsin K activity-dependent regulation of osteoclast actin ring formation and bone resorption (2009), J. Biol. Chem., 284, 2584-2592.
[Li 2009a] Li, H.Y.; Ma, H.W.; Wang, H.Q.; Ma, W.H. Molecular analysis of a novel cathepsin K gene mutation in a Chinese child with pycnodysostosis (2009), J. Int. Med. Res., 37, 264-269.
[Teno 2008b] Teno, N.; Masuya, K.; Ehara, T.; Kosaka, T.; Miyake, T.; Irie, O.; Hitomi, Y.; Matsuura, N.; Umemura, I.; Iwasaki, G.; Fukaya, H.; Toriyama, K.; Uchiyama, N.; Nonomura, K.; Sugiyama, I.; Kometani, M. Effect of cathepsin K inhibitors on bone resorption (2008), J. Med. Chem., 51, 5459-5462.
[Irie 2008c] Irie, O.; Kosaka, T.; Ehara, T.; Yokokawa, F.; Kanazawa, T.; Hirao, H.; Iwasaki, A.; Sakaki, J.; Teno, N.; Hitomi, Y.; Iwasaki, G.; Fukaya, H.; Nonomura, K.; Tanabe, K.; Koizumi, S.; Uchiyama, N.; Bevan, S.J.; Malcangio, M.; Gentry, C.; Fox, A.J.; Yaqoob, M.; Culshaw, A.J.; Allan Hallett, A.J. Discovery of orally bioavailable cathepsin S inhibitors for the reversal of neuropathic pain (2008), J. Med. Chem., 51, 5502-5505.
[Li 2008] Li, Z.; Kienetz, M.; Cherney, M.M.; James, M.N.; Broemme, D. The crystal and molecular structures of a cathepsin K:chondroitin sulfate complex (2008), J. Mol. Biol., 383, 78-91.
[Aydin 2009] Aydin, H.M.; Piskin, E. Cathepsin K/TRAP: Can they be used to induce osteogenesis? (2009), Med. Hypotheses, 72, 464-465.
[Park 2009] Park, Y.; Kong, J.Y.; Cho, H. A furanquinone from Paulownia tomentosa stem for a new cathepsin K inhibitor (2009), Phytother. Res., 23, 1485-1488.
[Li 2010] Li, W.A.; Barry, Z.T.; Cohen, J.D.; Wilder, C.L.; Deeds, R.J.; Keegan, P.M.; Platt, M.O. Detection of femtomole quantities of mature cathepsin K with zymography (2010), Anal. Biochem., 401, 91-98.
[Garg 2009] Garg, G.; Pradeep, A.R.; Thorat, M.K. Effect of nonsurgical periodontal therapy on crevicular fluid levels of Cathepsin K in periodontitis (2009), Arch. Oral Biol., 54, 1046-1051.
[Desmarais 2009] Desmarais, S.; Masse, F.; Percival, M.D. Pharmacological inhibitors to identify roles of cathepsin K in cell-based studies: a comparison of available tools (2009), Biol. Chem., 390, 941-948.
[Rankovic 2010a] Rankovic, Z.; Cai, J.; Fradera, X.; Dempster, M.; Mistry, A.; Mitchell, A.; Long, C.; Hamilton, E.; King, A.; Boucharens, S.; Jamieson, C.; Gillespie, J.; Cumming, I.; Uitdehaag, J.; van Zeeland, M. Dioxo-triazines as a novel series of cathepsin K inhibitors (2010), Bioorg. Med. Chem. Lett., 20, 1488-1490.
[Rankovic 2010b] Rankovic, Z.; Cai, J.; Kerr, J.; Fradera, X.; Robinson, J.; Mistry, A.; Hamilton, E.; McGarry, G.; Andrews, F.; Caulfield, W.; Cumming, I.; Dempster, M.; Waller, J.; Scullion, P.; Martin, I.; Mitchell, A.; Long, C.; Baugh, M.; Westwood, P.; Kinghorn, E.; Bruin, J.; Hamilton, W.; Uitdehaag, J.; van Z, v.a.n..Z.e. Design and optimization of a series of novel 2-cyano-pyrimidines as cathepsin K inhibitors (2010), Bioorg. Med. Chem. Lett., 20, 1524-1527.
[Isabel 2010] Isabel, E.; Bateman, K.P.; Chauret, N.; Cromlish, W.; Desmarais, S.; Duong, l.e..T.; Falgueyret, J.P.; Gauthier, J.Y.; Lamontagne, S.; Lau, C.K.; Leger, S.; LeRiche, T.; Levesque, J.F.; Li, C.S.; Masse, F.; McKay, D.J.; Mellon, C.; Nicoll-Griffith, D.A.; Oballa, R.M.; Percival, M.D.; Riendeau, D.; Robichaud, The discovery of MK-0674, an orally bioavailable cathepsin K inhibitor (2010), Bioorg. Med. Chem. Lett., 20, 887-892.
[Li 2009b] Li, J.; Petrassi, H.; Tumanut, C.; Masick, B.; Trussell, C.; Harris, J. Substrate optimization for monitoring cathepsin C activity in live cells (2009), Bioorg. Med. Chem., 17, 1064-1070.
[Barascuk 2010] Barascuk, N.; Skjot-Arkil, H.; Register, T.C.; Larsen, L.; Byrjalsen, I.; Christiansen, C.; Karsdal, M.A. Human macrophage foam cells degrade atherosclerotic plaques through cathepsin K mediated processes (2010), BMC Cardiovasc. Disord., 10, 19.
[Fuller 2010] Fuller, K.; Lindstrom, E.; Edlund, M.; Henderson, I.; Grabowska, U.; Szewczyk, K.A.; Moss, R.; Samuelsson, B.; Chambers, T.J. The resorptive apparatus of osteoclasts supports lysosomotropism and increases potency of basic versus non-basic inhibitors of cathepsin K (2010), Bone, 46, 1400-1407.
[Stoch 2009] Stoch, S.A.; Zajic, S.; Stone, J.; Miller, D.L.; Van Dyck, K.; Gutierrez, M.J.; De Decker, M.; Liu, L.; Liu, Q.; Scott, B.B.; Panebianco, D.; Jin, B.; Duong, L.T.; Gottesdiener, K.; Wagner, J.A. Effect of the cathepsin K inhibitor odanacatib on bone resorption biomarkers in healthy postmenopausal women: two double-blind, randomized, placebo-controlled phase I studies (2009), Clin. Pharmacol. Ther., 86, 175-182.
[Kometani 2010] Kometani, M.; Nonomura, K.; Tomoo, T.; Niwa, S. Hurdles in the drug discovery of cathepsin K inhibitors (2010), Curr. Top. Med. Chem., 10, 733-744.
[Black 2010] Black, W.C. Peptidomimetic inhibitors of cathepsin K (2010), Curr. Top. Med. Chem., 10, 745-751.
[Pan 2010] Pan, X.; Tan, N.; Zeng, G.; Huang, H.; Yan, H. 3D QSAR studies on ketoamides of human cathepsin K inhibitors based on two different alignment methods (2010), Eur. J. Med. Chem., 45, 667-681.
[Quintanilla-Dieck 2009] Quintanilla-Dieck, M.J.; Codriansky, K.; Keady, M.; Bhawan, J.; Ruenger, T.M. Expression and regulation of cathepsin K in skin fibroblasts (2009), Exp. Dermatol., 18, 596-602.
[Broemme 2009] Broemme, D.; Lecaille, F. Cathepsin K inhibitors for osteoporosis and potential off-target effects (2009), Expert Opin. Investig. Drugs, 18, 585-600.
[Naumnik 2009] Naumnik, W.; Niklinska, W.; Ossolinska, M.; Chyczewska, E. Serum cathepsin K and cystatin C concentration in patients with advanced non-small-cell lung cancer during chemotherapy (2009), Folia Histochem. Cytobiol., 47, 207-213.
[Podgorski 2009] Podgorski, I. Future of anticathepsin K drugs: dual therapy for skeletal disease and atherosclerosis? (2009), Future Med. Chem., 1, 21-34.
[Lewiecki 2009] Lewiecki, E.M. Odanacatib, a cathepsin K inhibitor for the treatment of osteoporosis and other skeletal disorders associated with excessive bone remodeling (2009), IDrugs, 12, 799-809.
[Yan 2011] Yan, X.; Takahara, M.; Xie, L.; Oda, Y.; Nakahara, T.; Uchi, H.; Takeuchi, S.; Tu, Y.; Moroi, Y.; Furue, M. Stromal expression of cathepsin K in squamous cell carcinoma (2011), J. Eur. Acad. Dermatol. Venereol., 25, 362-365.
[Khan 2010] Khan, B.; Ahmed, Z.; Ahmad, W. A novel missense mutation in cathepsin K (CTSK) gene in a consanguineous Pakistani family with pycnodysostosis (2010), J. Investig. Med., 58, 720-724.
[Munoz-Torres 2009] Munoz-Torres, M.; Reyes-Garcia, R.; Mezquita-Raya, P.; Fernandez-Garcia, D.; Alonso, G.; Luna, J.d.e..D.; Ruiz-Requena, M.E.; Escobar-Jimenez, F. Serum cathepsin K as a marker of bone metabolism in postmenopausal women treated with alendronate (2009), Maturitas, 64, 188-192.
[Chappard 2009] Chappard, D.; Libouban, H.; Mindeholm, L.; Basle, M.F.; Legrand, E.; Audran, M. The cathepsin K inhibitor AAE581 induces morphological changes in osteoclasts of treated patients (2009), Microsc. Res. Tech., 73, 726-732.
[Codriansky 2009] Codriansky, K.A.; Quintanilla-Dieck, M.J.; Gan, S.; Keady, M.; Bhawan, J.; Ruenger, T.M. Intracellular degradation of elastin by cathepsin K in skin fibroblasts--a possible role in photoaging (2009), Photochem. Photobiol., 85, 1356-1363.
[Wilder 2011] Wilder, C.L.; Park, K.Y.; Keegan, P.M.; Platt, M.O. Manipulating substrate and pH in zymography protocols selectively distinguishes cathepsins K, L, S, and V activity in cells and tissues (2011), Arch. Biochem. Biophys., 516, 52-57.
[Novinec 2010] Novinec, M.; Kovacic, L.; Lenarcic, B.; Baici, A. Conformational flexibility and allosteric regulation of cathepsin K (2010), Biochem. J., 429, 379-389.
[Cherney 2011] Cherney, M.M.; Lecaille, F.; Kienitz, M.; Nallaseth, F.S.; Li, Z.; James, M.N.; Broemme, D. Structure-activity analysis of cathepsin K/chondroitin 4-sulfate interactions (2011), J. Biol. Chem., 286, 8988-8998.
[Sharma 2015] Sharma, V.; Panwar, P.; O'Donoghue, A.J.; Cui, H.; Guido, R.V.; Craik, C.S.; Broemme, D. Structural requirements for the collagenase and elastase activity of cathepsin K and its selective inhibition by an exosite inhibitor (2015), Biochem. J., 465, 163-173.
[Novinec 2014a] Novinec, M.; Korenc, M.; Caflisch, A.; Ranganathan, R.; Lenarcic, B.; Baici, A. A novel allosteric mechanism in the cysteine peptidase cathepsin K discovered by computational methods (2014), Nat. Commun., 5, 3287.
[Bitu 2013] Bitu, C.C.; Kauppila, J.H.; Bufalino, A.; Nurmenniemi, S.; Teppo, S.; Keinaenen, M.; Vilen, S.T.; Lehenkari, P.; Nyberg, P.; Coletta, R.D.; Salo, T. Cathepsin K is present in invasive oral tongue squamous cell carcinoma in vivo and in vitro (2013), PLoS ONE, 8, e70925.
[Roy 2012] Roy, S.; Dattagupta, J.; Biswas, S. Expression of recombinant human cathepsin K is enhanced by codon optimization (2012), Process Biochem., 47, 1944-1947.
[Law 2019] Law, S.; Du, X.; Panwar, P.; Honson, N.S.; Pfeifer, T.; Roberge, M.; Broemme, D. Identification of substrate-specific inhibitors of cathepsin K through high-throughput screening (2019), Biochem. J., 476, 499-512 .
[Hira 2017] Hira, V.V.; Verbovsek, U.; Breznik, B.; Srdic, M.; Novinec, M.; Kakar, H.; Wormer, J.; der Swaan, B.V.; Lenarcic, B.; Juliano, L.; Mehta, S.; Van Noorden, C.J.; Lah, T.T. Cathepsin K cleavage of SDF-1alpha inhibits its chemotactic activity towards glioblastoma stem-like cells (2017), Biochim. Biophys. Acta Mol. Cell Res., 1864, 594-603 .
[Petek 2019] Petek, N.; Stefane, B.; Novinec, M.; Svete, J. Synthesis and biological evaluation of 7-(aminoalkyl)pyrazolo[1,5-a]pyrimidine derivatives as cathepsin K inhibitors (2019), Bioorg. Chem., 84, 226-238 .
[Christensen 2015] Christensen, J.; Shastri, V.P. Matrix-metalloproteinase-9 is cleaved and activated by cathepsin K (2015), BMC Res. Notes, 8, 322 .